Relations of Homo sapiens CILK1 in PhosphoSitePlus, through Pathway Commons

CILK1 controls phosphorylation of BAG6 [PMID 16954377, 21983960]; KIF3A [PMID 32178256]; RPTOR [PMID 22356909].
CILK1 has its phosphorylation controlled by CDK20 [PMID 16954377, 18180459, 19369195, 20071362, 21253578, 22617229 and 7 more]; FGFR3 [PMID 25171405, 30782830].